Curated chemical-gene interactions, Comparative Toxicogenomics Database
Organism: Mesocricetus auratus

The compound results in increased expression of protein:
- DDIT3, HSPA5 (PMID 15494209)

Compound: SB 203580 (MeSH C093642)
